AT3G62280, GDSL esterase/lipase (Arabidopsis thaliana)

Lipid-related gene in the LIPID MAPS Proteome Database (LMP010306). Gene ID 825401. UniProt Q6NLP7.

Alternate names: GDSL esterase/lipase
EC Number: 3.1.1.-
Similarity: Belongs to the 'GDSL' lipolytic enzyme family. {ECO:0000305}.
Subcellular Location: Secreted {ECO:0000305}.
GO function: hydrolase activity, acting on ester bonds (IEA)
GO process: lipid catabolic process (IEA)
GO component: extracellular region (IEA)
Domains: Lipase, GDSL